Gak (MGI:MGI:2442153)
GO-CAM causal activity model. Organism: Mus musculus.

Annotated activities:
- Gak acts causally upstream of or within positive regulation of neural precursor cell proliferation (occurs in brain) [mutant phenotype: PMID 18434600]
- Gak acts causally upstream of or within clathrin-dependent endocytosis (primary input Eps15l1) [mutant phenotype: PMID 18434600]
- Gak acts causally upstream of or within forebrain morphogenesis (results in morphogenesis of hippocampus) [mutant phenotype: PMID 18434600]
- Gak acts causally upstream of or within Golgi organization (occurs in hepatocyte) [mutant phenotype: PMID 18434600]
- Gak acts causally upstream of or within epidermal cell differentiation (results in acquisition of features of spinous cell of epidermis) [mutant phenotype: PMID 18434600]
- Gak acts causally upstream of or within intrahepatic bile duct development [mutant phenotype: PMID 18434600]
- Gak acts causally upstream of or within clathrin-dependent endocytosis (primary input Eps15) [mutant phenotype: PMID 18434600]
- Gak acts causally upstream of or within forebrain morphogenesis (results in morphogenesis of cerebral cortex) [mutant phenotype: PMID 18434600]
- Gak acts causally upstream of or within clathrin-dependent endocytosis [mutant phenotype: PMID 20160091]
- Gak acts causally upstream of or within cell development (results in development of hepatocyte) [mutant phenotype: PMID 18434600]
- Gak acts causally upstream of or within clathrin coat disassembly [genetic interaction: PMID 20160091]
- Gak acts causally upstream of or within endoplasmic reticulum organization (occurs in hepatocyte) [mutant phenotype: PMID 18434600]
- Gak acts causally upstream of or within forebrain morphogenesis (results in morphogenesis of forebrain ventricular layer) [mutant phenotype: PMID 18434600]
- Gak acts causally upstream of or within clathrin-dependent endocytosis (primary input Tfrc) [mutant phenotype: PMID 18434600]
- Gak acts causally upstream of or within epidermal cell differentiation (results in acquisition of features of basal cell of epidermis) [mutant phenotype: PMID 18434600]
- Gak acts causally upstream of or within forebrain morphogenesis (results in morphogenesis of dentate gyrus) [mutant phenotype: PMID 18434600]
- Gak acts causally upstream of or within epidermal cell differentiation (results in acquisition of features of corneocyte) [mutant phenotype: PMID 18434600]
- Gak acts causally upstream of or within epidermal cell differentiation (results in acquisition of features of Merkel cell) [mutant phenotype: PMID 18434600]
- Gak acts causally upstream of or within establishment of skin barrier [mutant phenotype: PMID 18434600]
- Gak acts causally upstream of or within forebrain morphogenesis (results in morphogenesis of cerebellum ventricular layer) [mutant phenotype: PMID 18434600]
- Gak acts causally upstream of or within epidermal cell differentiation (results in acquisition of features of granular cell of epidermis) [mutant phenotype: PMID 18434600]
- Gak has protein binding; input Crebbp; occurs in oral region [physical interaction: PMID 15752756]